# ytcJ

Organism: Bacillus subtilis 168
Source: DBTBS 4.1

Genes
Genes Synonyms Direction Genome position Function COG ID
ytcJ
- 3022068..3023657 COG1574R

Operon evidence: Genome analysis; downstream gene is on the opposite strand
Reference: Lapidus A, et al. (1997), Genbank AF008220

Promoters

No Data

Terminator

Terminator sequence Absolute position Position from stop codon Free energy [kcal/mol] Downstream of
TAAAAGGACAGGCAGCAGCCTGTCCTTTTATTTTCTATAA
     >>>>>>>>    <<<<<<<<
3022046..3022065
3..22
-16.8
ytcJ
